MNXR165287: reaction in the MetaNetX namespace

Reaction: NADH + H(+) + solanid-4-en-3-one = solanidine + NAD(+)
Mass and charge balanced.
EC numbers: 1.1.1

The same reaction in each source database:
- MetaCyc RXN18C3-239: solanidine + NAD+ <= solanid-4-en-3-one + NADH + H+
